LPL (Lipoprotein lipase, P06858), Homo sapiens

Lipid metabolism enzyme curated in SwissLipids (SLP:000000568). Curated reactions: 3.

- 1,2,3-tri-(9Z-octadecenoyl)-glycerol + H2O => (9Z)-octadecenoate + di-(9Z)-octadecenoylglycerol + H+ [RHEA:38576]
- 1,2-di-(9Z-octadecenoyl)-sn-glycero-3-phosphocholine + H2O => H+ + (9Z)-octadecenoate + (9Z)-octadecenoyl-glycero-3-phosphocholine [RHEA:38700]
- H2O + 1,2,3-tributanoylglycerol => H+ + dibutanoylglycerol + butyrate [RHEA:40476]